Left side:
- N(6)-hydroxy-L-lysine [N6-hydroxy-L-lysine zwitterion]: CHEBI:57820; formula C6H14N2O3, charge 0; SMILES [NH3+][C@@H](CCCCNO)C(=O)[O-]
- L-glutamate [L-glutamate(1−)]: CHEBI:29985; formula C5H8NO4, charge -1; SMILES [NH3+][C@@H](CCC(=O)[O-])C(=O)[O-]
- ATP [ATP(4−)]: CHEBI:30616; formula C10H12N5O13P3, charge -4; SMILES Nc1ncnc2c1ncn2[C@@H]1O[C@H](COP(=O)([O-])OP(=O)([O-])OP(=O)([O-])[O-])[C@@H](O)[C@H]1O
Right side:
- 1-L-glutamo-2-N(6-)L-lysinohydrazine [1-L-glutamo-2-N6-L-lysinohydrazine(2−)]: CHEBI:195186; formula C11H19N3O6, charge -2; SMILES [NH3+][C@@H](CCCCNN[C@@H](CCC(=O)[O-])C(=O)[O-])C(=O)[O-]
- AMP [adenosine 5'-monophosphate(2−)]: CHEBI:456215; formula C10H12N5O7P, charge -2; SMILES Nc1ncnc2c1ncn2[C@@H]1O[C@H](COP(=O)([O-])[O-])[C@@H](O)[C@H]1O
- diphosphate [diphosphate(3−)]: CHEBI:33019; formula HO7P2, charge -3; SMILES O=P([O-])([O-])OP(=O)([O-])O
- 2 x H(+) [hydron]: CHEBI:15378; formula H, charge 1; SMILES [H+]
Reaction SMILES (left to right): [NH3+][C@@H](CCCCNO)C(=O)[O-].[NH3+][C@@H](CCC(=O)[O-])C(=O)[O-].NC1=NC=NC2=C1N=CN2[C@@H]1O[C@H](COP(=O)([O-])OP(=O)([O-])OP(=O)([O-])[O-])[C@@H](O)[C@H]1O>>[NH3+][C@@H](CCCCNN[C@@H](CCC(=O)[O-])C(=O)[O-])C(=O)[O-].NC1=NC=NC2=C1N=CN2[C@@H]1O[C@H](COP(=O)([O-])[O-])[C@@H](O)[C@H]1O.O=P([O-])([O-])OP(=O)([O-])O.[H+].[H+]
Status: approved, chemically balanced.

Enzymes curated in Swiss-Prot (1 proteins, 1 organisms):
- Streptomyces candidus: pyrN, Hydroxylysine--glutamate ligase / hydrazine synthase PyrN (A0A516ELE7; physiological direction left-to-right; experimental; PMID:34893622)

Literature: PMID:34893622

These participants make up RHEA:76387: N(6)-hydroxy-L-lysine + L-glutamate + ATP = 1-L-glutamo-2-N(6-)L-lysinohydrazine + AMP + diphosphate + 2 H(+)
Comment: Multi-step reaction: RHEA:76395 + RHEA:76399
